EC 1.14.14.39: isoleucine N-monooxygenase (BRENDA)
Reaction: L-isoleucine + 2 [reduced NADPH-hemoprotein reductase] + 2 O2 = (1E,2S)-2-methylbutanal oxime + 2 [oxidized NADPH-hemoprotein reductase] + CO2 + 3 H2O
Class: Oxidoreductases > Acting on paired donors, with incorporation or reduction of molecular oxygen > With reduced flavin or flavoprotein as one donor, and incorporation of one atom of oxygen into the other donor
Synonyms: CYP79D1, CYP79D2, CYP79D3, CYP79D4, EC 1.14.13.117, valine N-monooxygenase
MetaCyc pathways: linamarin biosynthesis; lotaustralin biosynthesis

Protein in Lotus japonicus: CYP79D4 (Q6J540), CYP79D3 (Q6J541) (CYP79D4 (Q6J540): isoform CYP79D4; CYP79D3 (Q6J541): isoform CYP79D3) [Forslund 2004]
Substrates and products in Lotus japonicus: L-isoleucine + 2 O2 + 2 [reduced NADPH-hemoprotein reductase] -> (1E,2S)-2-methylbutanal oxime + 2 [oxidized NADPH-hemoprotein reductase] + CO2 + 3 H2O (product: overall reaction) [Forslund 2004]; L-isoleucine + 2 [reduced NADPH-hemoprotein reductase] + 2 O2 -> (1E,2S)-2-methylbutanal oxime + 2 [oxidized NADPH-hemoprotein reductase] + CO2 + 3 H2O (higher catalytic efficiency with L-Ile as substrate than with L-Val, in agreement with lotaustralin and rhodiocyanoside A and D being the major cyanogenic and nitrile glucosides in Lotus japonicus) [Forslund 2004]; L-valine + 2 [reduced NADPH-hemoprotein reductase] + 2 O2 -> (E)-2-methylpropanal oxime + 2 [oxidized NADPH-hemoprotein reductase] + CO2 + 3 H2O (higher catalytic efficiency with L-Ile as substrate than with L-Val, in agreement with lotaustralin and rhodiocyanoside A and D being the major cyanogenic and nitrile glucosides in Lotus japonicus) [Forslund 2004]; metabolism of L-Leu, L-Phe, or L-Tyr to the corresponding oximes is not detectable in consistence with the absence of cyanogenic glucosides derived from these amino acids. No substrate: L-Trp, L-Met, L-Pro [Forslund 2004]; enzyme additionally acts on L-valine, reaction of EC 1.14.14.38, the catalytic efficiency (Kcat/Km) being 6fold higher with L-Ile than with L-Val as substrate. No substrates: L-Tyr, L-Phe, L-Leu, L-Trp, L-Met, and L-Pro [Forslund 2004]
KM in Lotus japonicus: 0.7 mM for L-isoleucine (28°C, pH 7.5) [Forslund 2004]; 0.7 mM for L-isoleucine (pH 7.5, 28°C) [Forslund 2004]; 1.7 mM for L-valine (28°C, pH 7.5) [Forslund 2004]; 1.8 mM for L-isoleucine (28°C, pH 7.5) [Forslund 2004]; 1.8 mM for L-isoleucine (pH 7.5, 28°C) [Forslund 2004]; 2.6 mM for L-valine (28°C, pH 7.5) [Forslund 2004]
kcat in Lotus japonicus: 0.73 s-1 for L-valine (28°C, pH 7.5) [Forslund 2004]; 0.83 s-1 for L-valine (28°C, pH 7.5) [Forslund 2004]; 2 s-1 for L-isoleucine (28°C, pH 7.5) [Forslund 2004]; 2 s-1 for L-isoleucine (pH 7.5, 28°C) [Forslund 2004]; 3.67 s-1 for L-isoleucine (28°C, pH 7.5) [Forslund 2004]; 3.67 s-1 for L-isoleucine (pH 7.5, 28°C) [Forslund 2004]
kcat/KM in Lotus japonicus: 0.32 mM-1 s-1 for L-valine (28°C, pH 7.5) [Forslund 2004]; 0.43 mM-1 s-1 for L-valine (28°C, pH 7.5) [Forslund 2004]; 2 mM-1 s-1 for L-isoleucine (pH 7.5, 28°C) [Forslund 2004]; 2.03 mM-1 s-1 for L-isoleucine (28°C, pH 7.5) [Forslund 2004]; 2.85 mM-1 s-1 for L-isoleucine (28°C, pH 7.5) [Forslund 2004]; 2.85 mM-1 s-1 for L-isoleucine (pH 7.5, 28°C) [Forslund 2004]
Function in Lotus japonicus: physiological function (enzyme is part of the biosynthetic pathway leading to nitrile glucosides rhodiocyanoside A and rhodiocyanoside D as well as the cyanogenic glucosides linamarin and lotaustralin. Lotaustralin, rhodiocyanoside A, and rhodiocyanoside D are derived from the amino acid L-Ile, whereas linamarin is derived from L-Val) [Forslund 2004]; physiological function (enzyme catalyzes the conversion of Val and Ile to the corresponding aldoximes in biosynthesis of cyanogenic glucosides and nitrile glucosides in Lotus japonicus. Recombinantly expressed isoforms CYP79D3 and CYP79D4 in yeast cells show higher catalytic efficiency with L-Ile as substrate than with L-Val, in agreement with lotaustralin and rhodiocyanoside A and D being the major cyanogenic and nitrile glucosides in Lotus japonicus) [Forslund 2004]
Localisation in Lotus japonicus: microsome [Forslund 2004]
Source tissue in Lotus japonicus: leaf (apical leaf, highest enzymic activity among the tissues tested. Also present in the second leaf from top, no transcripts in older leaves) [Forslund 2004]; exclusively expressed in the aerial parts of the plant [Forslund 2004]; exclusively expressed in aerial parts [Forslund 2004]; exclusively expressed in root [Forslund 2004]; root [Forslund 2004]; stem [Forslund 2004]
Cloning in Lotus japonicus: expression in Saccharomyces cerevisiae [Forslund 2004]
Names used in Lotus japonicus: CYP79D3 [Forslund 2004]; CYP79D4 [Forslund 2004]

Protein in Manihot esculenta: CYP79D2 (Q9M7B7), CYP79D1 (Q9M7B8) (CYP79D2 (Q9M7B7): cf. EC 1.14.14.38; CYP79D1 (Q9M7B8): cf. EC 1.14.14.38) [Andersen 2000]
Substrates and products in Manihot esculenta: L-isoleucine + 2 O2 + 2 [reduced NADPH-hemoprotein reductase] -> (1E,2S)-2-methylbutanal oxime + 2 [oxidized NADPH-hemoprotein reductase] + CO2 + 3 H2O (product: overall reaction) [Andersen 2000]; enzyme additionally acts on L-valine, reaction of EC 1.14.14.38. No substrates: D-valine, D-isoleucine, L-leucine, L-phenylalanine, or L-tyrosine [Andersen 2000]; enzyme additionally acts on L-valine, reaction of EC 1.14.14.38. The conversion rate of L-isoleucine is approximately 60% of that observed for L-valine. No substrates: D-valine, D-isoleucine, L-leucine, L-phenylalanine, or L-tyrosine [Andersen 2000]
KM in Manihot esculenta: 1.3 mM for L-isoleucine (pH 7.9, 30°C) [Andersen 2000]
kcat in Manihot esculenta: 0.1 s-1 for L-isoleucine (pH 7.9, 30°C) [Andersen 2000]
Function in Manihot esculenta: physiological function (bifunctional enzyme, metabolizes L-valine as well as L-isoleucine, i.e. activities of EC 1.14.14.38 and 1.14.14.39, consistent with the cooccurrence of linamarin and lotaustralin in cassava) [Andersen 2000]; physiological function (bifunctional enzyme, metabolizes L-valine as well as L-isoleucine, i.e. activities of EC 1.14.14.38 and 1.14.14.39, consistent with the cooccurrence of linamarin and lotaustralin in cassava. CYP79D1 has a higher kcat value with L-valine as substrate than with L-isoleucine, which is consistent with linamarin being the major cyanogenic glucoside in cassava) [Andersen 2000]
Localisation in Manihot esculenta: microsome [Andersen 2000]
Source tissue in Manihot esculenta: leaf [Andersen 2000]
Post-translational modification in Manihot esculenta: glycoprotein (recombinant protein expressed in Pichia pastoris is glycosylated) [Andersen 2000]
Subunits in Manihot esculenta: x * 61200, calculated, x * 62000, SDS-PAGE [Andersen 2000]
Molecular weight in Manihot esculenta: 61200 Da [Andersen 2000]; 62000 Da [Andersen 2000]
Cloning in Manihot esculenta: expression in Pichia pastoris [Andersen 2000]
Names used in Manihot esculenta: CYP79D1 [Andersen 2000]; CYP79D2 [Andersen 2000]; valine N-monooxygenase [Andersen 2000]

References:
[Andersen 2000] Andersen, M.D.; Busk, P.K.; Svendsen, I.; Moller, B.L. Cytochromes P-450 from cassava (Manihot esculenta Crantz) catalyzing the first steps in the biosynthesis of the cyanogenic glucosides linamarin and lotaustralin: Cloning, functional expression in Pichia pastoris, and substrate specificity of the isolated recombinant enzymes (2000), J. Biol. Chem., 275, 1966-1975.
[Forslund 2004] Forslund, K.; Morant, M.; Jorgensen, B.; Olsen, C.E.; Asamizu, E.; Sato, S.; Tabata, S.; Bak, S. Biosynthesis of the nitrile glucosides rhodiocyanoside A and D and the cyanogenic glucosides lotaustralin and linamarin in Lotus japonicus (2004), Plant Physiol., 135, 71-84.